EC 4.1.1.34: dehydro-L-gulonate decarboxylase (BRENDA)
Reaction: 3-dehydro-L-gulonate = L-xylulose + CO2
Class: Lyases > Carbon-carbon lyases > Carboxy-lyases
Synonyms: keto-L-gulonate decarboxylase, Decarboxylase, keto-L-gulonate, 3-Keto-L-gulonate decarboxylase
KEGG pathways: Pentose and glucuronate interconversions
MetaCyc pathways: D-glucuronate degradation I

Protein:
- Schwanniomyces occidentalis, Rattus norvegicus [Dworsky 1967, Kagawa 1970, Mukherjee 1968]

Natural substrates and products:
- 2,3-Diketo-L-gulonic acid -> ? (enzyme is involved in the catabolism of L-ascorbate); Rattus norvegicus [Kagawa 1970]
- 2,3-Diketo-L-gulonic acid -> ? (no change in enzyme activity by any proportion of protein in the diet); Rattus norvegicus [Mukherjee 1968]

Substrates and products:
- 2,3-Diketo-D-glucoheptonic acid -> ?; Rattus norvegicus [Kagawa 1970]
- 2,3-Diketo-D-gluconic acid -> ?; Rattus norvegicus [Kagawa 1970]
- 2,3-Diketo-D-gulonic acid -> D-Xylulose + CO2; Rattus norvegicus [Kagawa 1970]
- 2,3-Diketo-D-pentonic acid -> ?; Rattus norvegicus [Kagawa 1970]
- 2,3-Diketo-L-gluconic acid -> ?; Rattus norvegicus [Kagawa 1970]
- 2,3-Diketo-L-gulonic acid -> D-Xylonic acid + CO2; Rattus norvegicus [Kagawa 1970]
- 2,3-Diketo-L-pentonic acid -> ?; Rattus norvegicus [Kagawa 1970]
- 3-Dehydro-L-gulonate -> L-Xylulose + CO2; Schwanniomyces occidentalis [Dworsky 1967]

Metals and ions:
- Mg2+ (restores activity after inhibition by 8-hydroxyquinoline); Rattus norvegicus [Mukherjee 1968]
- Mn2+ (restores activity after inhibition by 8-hydroxyquinoline); Rattus norvegicus [Mukherjee 1968]

Inhibitors (-):
- 8-hydroxyquinoline (Mn2+ or Mg2+ restore activity); Rattus norvegicus [Kagawa 1970]
- Cu2+; Schwanniomyces occidentalis [Dworsky 1967]
- diisopropylfluorophosphate; Rattus norvegicus [Kagawa 1970]
- Fe2+; Schwanniomyces occidentalis [Dworsky 1967]
- Metal chelating agents; Rattus norvegicus [Kagawa 1970]
- monoiodoacetate; Rattus norvegicus [Kagawa 1970]
- PCMB; Schwanniomyces occidentalis, Rattus norvegicus [Dworsky 1967, Kagawa 1970]

Source tissue:
- kidney; Rattus norvegicus [Mukherjee 1968]
- liver; Rattus norvegicus [Kagawa 1970]

pH optimum:
- 5.8; Schwanniomyces occidentalis [Dworsky 1967]
- 7; Rattus norvegicus [Kagawa 1970]

Thermal stability:
- 65 °C (5 min, 90% loss of activity); Rattus norvegicus [Mukherjee 1968]

Stability:
- instable in absence of Cys; Schwanniomyces occidentalis [Dworsky 1967]

Storage:
- -20°C, partially purified enzyme, stable for months; Rattus norvegicus [Kagawa 1970]
- 0°C, purified enzyme, stable for 1 week; Rattus norvegicus [Kagawa 1970]

References:
[Dworsky 1967] Dworsky, P.; Hoffmann-Ostenhof, O. 3-keto-L-Gulonat-decarboxylase aus Schwanniomyces occidentalis (1967), Monatsh. Chem., 98, 993-996.
[Kagawa 1970] Kagawa, Y.; Shimazono, N. Catabolism of L-ascorbate in animal tissues (1970), Methods Enzymol., 18, 46-50.
[Mukherjee 1968] Mukherjee, D.; Kar, N.C.; Sasmal, N.; Chatterjee, G.C. The influence of dietary protein on ascorbic acid metabolism in rats (1968), Biochem. J., 106, 627-632.